A KEGG organism pathway
Organism: Homo sapiens (human) (Eukaryotes > Animals > Mammals > Primates)

Genes
  RNASEH2A (10535): ribonuclease H2 subunit A [K10743; EC 3.1.26.4]
  POLD3 (10714): DNA polymerase delta 3, accessory subunit [K03504]
  DNA2 (1763): DNA replication helicase/nuclease 2 [K10742; EC 5.6.2.3, 3.1.-.-]
  FEN1 (2237): flap structure-specific endonuclease 1 [K04799; EC 3.1.-.-]
  POLA2 (23649): DNA polymerase alpha 2, accessory subunit [K02321]
  RNASEH1 (246243): ribonuclease H1 [K03469; EC 3.1.26.4]
  RPA4 (29935): replication protein A4 [K10741]
  LIG1 (3978): DNA ligase 1 [K10747; EC 6.5.1.1, 6.5.1.6, 6.5.1.7]
  MCM2 (4171): minichromosome maintenance complex component 2 [K02540; EC 5.6.2.3]
  MCM3 (4172): minichromosome maintenance complex component 3 [K02541; EC 5.6.2.3]
  MCM4 (4173): minichromosome maintenance complex component 4 [K02212; EC 5.6.2.3]
  MCM5 (4174): minichromosome maintenance complex component 5 [K02209; EC 5.6.2.3]
  MCM6 (4175): minichromosome maintenance complex component 6 [K02542; EC 5.6.2.3]
  MCM7 (4176): minichromosome maintenance complex component 7 [K02210; EC 5.6.2.3]
  PCNA (5111): proliferating cell nuclear antigen [K04802]
  POLE3 (54107): DNA polymerase epsilon 3, accessory subunit [K02326; EC 2.7.7.7]
  POLA1 (5422): DNA polymerase alpha 1, catalytic subunit [K02320; EC 2.7.7.7]
  POLD1 (5424): DNA polymerase delta 1, catalytic subunit [K02327; EC 2.7.7.7]
  POLD2 (5425): DNA polymerase delta 2, accessory subunit [K02328]
  POLE (5426): DNA polymerase epsilon, catalytic subunit [K02324; EC 2.7.7.7]
  POLE2 (5427): DNA polymerase epsilon 2, accessory subunit [K02325; EC 2.7.7.7]
  PRIM1 (5557): DNA primase subunit 1 [K02684; EC 2.7.7.102]
  PRIM2 (5558): DNA primase subunit 2 [K02685]
  POLE4 (56655): DNA polymerase epsilon 4, accessory subunit [K03506; EC 2.7.7.7]
  POLD4 (57804): DNA polymerase delta 4, accessory subunit [K03505]
  RFC1 (5981): replication factor C subunit 1 [K10754]
  RFC2 (5982): replication factor C subunit 2 [K10755]
  RFC3 (5983): replication factor C subunit 3 [K10756]
  RFC4 (5984): replication factor C subunit 4 [K10755]
  RFC5 (5985): replication factor C subunit 5 [K10756]
  RPA1 (6117): replication protein A1 [K07466]
  RPA2 (6118): replication protein A2 [K10739]
  RPA3 (6119): replication protein A3 [K10740]
  SSBP1 (6742): single stranded DNA binding protein 1 [K03111]
  RNASEH2B (79621): ribonuclease H2 subunit B [K10744]
  RNASEH2C (84153): ribonuclease H2 subunit C [K10745]

This pathway is DNA replication - Homo sapiens (human).
KEGG pathway hsa03030
Class: Genetic Information Processing > Replication and repair

A complex network of interacting proteins and enzymes is required for DNA replication. Generally, DNA replication follows a multistep enzymatic pathway. At the DNA replication fork, a DNA helicase (DnaB or MCM complex) precedes the DNA synthetic machinery and unwinds the duplex parental DNA in cooperation with the SSB or RPA. On the leading strand, replication occurs continuously in a 5 to 3 direction, whereas on the lagging strand, DNA replication occurs discontinuously by synthesis and joining of short Okazaki fragments. In prokaryotes, the leading strand replication apparatus consists of a DNA polymerase (pol III core), a sliding clamp (beta), and a clamp loader (gamma delta complex). The DNA primase (DnaG) is needed to form RNA primers. Normally, during replication of the lagging-strand DNA template, an RNA primer is removed either by an RNase H or by the 5 to 3 exonuclease activity of DNA pol I, and the DNA ligase joins the Okazaki fragments. In eukaryotes, three DNA polymerases (alpha, delta, and epsilon) have been identified. DNA primase forms a permanent complex with DNA polymerase alpha. PCNA and RFC function as a clamp and a clamp loader. FEN 1 and RNase H1 remove the RNA from the Okazaki fragments and DNA ligase I joins the DNA.

Drugs
  Clofarabine (JAN/USAN/INN)

References
  Stillman B. Smart machines at the DNA replication fork. Cell 78:725-8 (1994) PMID:8087839
  Waga S and Stillman B. The DNA replication fork in eukaryotic cells. Annu Rev Biochem 67:721-51 (1998) PMID:9759502
